sulfatide sulfohydrolase
KEGG reaction R04856
Also called: cerebroside-3-sulfate 3-sulfohydrolase

## Equation
Sulfatide + H2O <=> Galactosylceramide + Sulfate

## Compounds
- H2O (C00001, H2O)
- Sulfate (C00059, H2SO4)
- Galactosylceramide (C02686, C25H46NO8R)
- Sulfatide (C06125, C25H46NO11SR)

## Substrate-product pairs
- Galactosylceramide / Sulfatide (RC00231)

## Pathways
- Sphingolipid metabolism (map00600)
- Metabolic pathways (map01100)

## Enzymes
- arylsulfatase (type I) (EC 3.1.6.1)
- cerebroside-sulfatase (EC 3.1.6.8)

## Orthologs
- arylsulfatase (atsA, aslA, K01130): E. coli aslA
- arylsulfatase A (ARSA, K01134): human ARSA

## Comment
- Same as: R06280

## Cross-references
- RHEA: 21303
